t-butyl acetylene
Oryctolagus cuniculus, Comparative Toxicogenomics Database, MeSH C489139

T-butyl acetylene results in decreased activity of protein:
- CYP2E1 (PMID 15379534)

T-butyl acetylene results in decreased activity of protein mutant form:
- CYP2E1 (PMID 15379534)

Interactions in context:
- cumene hydroperoxide inhibits the reaction [t-butyl acetylene results in decreased activity of CYP2E1 protein mutant form] (PMID 15379534)
- cumene hydroperoxide promotes the reaction [t-butyl acetylene results in decreased activity of CYP2E1 protein] (PMID 15379534)
- tert-Butylhydroperoxide promotes the reaction [t-butyl acetylene results in decreased activity of CYP2E1 protein] (PMID 15379534)
- tert-Butylhydroperoxide promotes the reaction [t-butyl acetylene results in decreased activity of CYP2E1 protein mutant form] (PMID 15379534)
